Pathway figure: Mechanisms of androgens in regulating EC and EPC proliferation
Paper: Androgen actions on endothelium functions and cardiovascular diseases. Jing-Jing Cai, et al. J Geriatr Cardiol. 2016 Feb;13(2):183-196. PMC4854959, F5

Caption: In ECs, androgen diffuses into the cell directly activating a cascade of signaling creatine kinase and MAPK. The AR ligand may upregulate VEGF and cyclins through the genomic pathway. Androgen may also induce eNOS synthesis. In EPC, androgens may either upregulate VEGF and mitotic cyclins or increase the expression of MMP-9 and NO in the cytoplasm. Androgen activates a cascade of signaling resulting in increased NO and VEGF. AR: androgen receptor; CK: creatine kinase; EC: endothelial cells; EPC: endothelial projenitor cells; ERK1/2: extracellular signal-regulated kinase 1/2; eNOs: endothelial nitric oxide synthase; Gi: inhibitory regulative G-protein; MAPK: mitogen-activated protein kinases; MMP9: matrix metallopeptidase 9; NOs: nitric oxide synthase; VEGF: vascular endothelial growth factor.
